G6P
Type: protein family
Organism: Homo sapiens
Identifier: SIGNOR-PF81
Members: G6PC1, G6PC3, G6PC2

Targets:
G6P (protein family) up-regulates the quantity of α-D-glucose (small molecule) by chemical modification. PMID 12093795
G6P (protein family) down-regulates the quantity of alpha-D-glucose 6-phosphate(2-) (small molecule) by chemical modification. PMID 12093795